Organism: Bos taurus
Type: enzyme
General function: Energy production and conversion
Specific function: Cytochrome c oxidase is the component of the respiratory chain that catalyzes the reduction of oxygen to water. Subunits 1-3 form the functional core of the enzyme complex. Subunit 2 transfers the electrons from cytochrome c via its binuclear copper A center to the bimetallic center of the catalytic subunit 1.

## Associated metabolites
Copper; Heme

Protein: Cytochrome c oxidase subunit 2 (gene COII, UniProt Q7JAT3, BMDBP00048)